EC 6.3.1.4: aspartate-ammonia ligase (ADP-forming) (BRENDA)
Reaction: ATP + L-aspartate + NH3 = ADP + phosphate + L-asparagine
Class: Ligases > Forming carbon-nitrogen bonds > Acid—ammonia (or amine) ligases (amide synthases)
Synonyms: Asparagine synthetase, Asparagine synthetase (ADP-forming), Synthetase, asparagine (adenosine diphosphate-forming), Asparagine synthetase (adenosine diphosphate-forming), ASNS

Protein:
- Solanum tuberosum, Saccharomyces cerevisiae, Homo sapiens [Nair 1969, AlDawody 1961, Gjymishka 2008, Su 2008, Lorenzi 2008]
- lymphoblastic leukemia patients; Homo sapiens [Abbatiello 2008]
- patients with acute lymphoblastic leukemia; Homo sapiens [Akagi 2009]

Natural substrates and products:
- importance of ASNS protein in the cellular mechanisms that confer drug resistance upon the leukemic cells; Homo sapiens [Abbatiello 2008]
- ATP + L-aspartate + NH3 -> ADP + phosphate + L-asparagine; Homo sapiens [Gjymishka 2008, Lorenzi 2008]

Substrates and products:
- ATP + L-Asp + hydroxylamine -> ADP + phosphate + beta-aspartylhydroxamate (maximal activity at 400 mM NH2OH); Solanum tuberosum [Nair 1969]
- ATP + L-Asp + NH4+ -> ADP + phosphate + L-Asn; Solanum tuberosum [Nair 1969]
- ATP + L-Asp + NH4+ -> ADP + phosphate + L-Asn (specific for L-Asp); Saccharomyces cerevisiae [AlDawody 1961]

Cofactors:
- ATP; Homo sapiens [Gjymishka 2008, Lorenzi 2008]

Metals and ions:
- Mg2+; Saccharomyces cerevisiae, Homo sapiens [AlDawody 1961, Gjymishka 2008, Lorenzi 2008]
- Mg2+ (Km: 4 mM); Solanum tuberosum [Nair 1969]
- Mg2+ (required); Solanum tuberosum [Nair 1969]
- Mn2+ (can replace Mg2+); Solanum tuberosum [Nair 1969]

Activators (+):
- ASNS is induced by ATF4, amino acid deprivation, or ER stress, siRNA-mediated knockdown of CHOP further enhances the induction of ASNS by either amino acid deprivation or ER stress, overview; Homo sapiens [Su 2008]
- the unfolded protein response, UPR, pathway is comprised of three signaling cascades, mediated by the ER stress sensor proteins PERK, IRE1, and ATF6, and PERK is responsible for activation of the ASNS, while the IRE1/XBP1 and ATF6 branches of the UPR do not participate in the induction of ASNS transcription, overview; Homo sapiens [Gjymishka 2008]

Inhibitors (-):
- CHOP suppresses the induction of the endogenous ASNS gene and inhibits transcription from a reporter gene driven by the ASNS promoter following activation by ATF4 or amino acid deprivation. The inhibitory effect of CHOP on the ASNS gene is not observed when truncated proteins, encoding either the N- or C-terminal portion of the protein, are expressed, overview; Homo sapiens [Su 2008]
- Asn; Solanum tuberosum [Nair 1969]
- CuSO4; Solanum tuberosum [Nair 1969]
- D-Asp; Saccharomyces cerevisiae [AlDawody 1961]
- EDTA; Solanum tuberosum [Nair 1969]
- hydroxylamine (above 400 mM); Solanum tuberosum [Nair 1969]
- MoO42-; Solanum tuberosum [Nair 1969]
- Na2HAsO4; Solanum tuberosum [Nair 1969]
- NaF; Solanum tuberosum [Nair 1969]
- p-chloromercuribenzoate; Solanum tuberosum, Saccharomyces cerevisiae [Nair 1969, AlDawody 1961]
- ZnSO4; Solanum tuberosum [Nair 1969]

KM:
- 10 mM for ATP; Solanum tuberosum [Nair 1969]
- 26 mM for L-Asp; Solanum tuberosum [Nair 1969]
- 40 mM for NH4+; Solanum tuberosum [Nair 1969]

Specific activity:
- 0.0583 µmol/min/mg; Solanum tuberosum [Nair 1969]

Expression:
- the first intron of the gene ASNS contains two 14-bp tandem repeat sequences, i.e. 2R. The 14-bp sequence functions as a transcriptional enhancer element as shown by reporter analysis and forms a protein-DNA complex in vitro; Homo sapiens [Akagi 2009]

Source tissue:
- DNA fingerprinting in ovarian cancer cell lines, overview; Homo sapiens [Lorenzi 2008]
- 222 cell; Homo sapiens [Lorenzi 2008]
- A-224 cell; Homo sapiens [Lorenzi 2008]
- A-2780 cell; Homo sapiens [Lorenzi 2008]
- A-364 cell; Homo sapiens [Lorenzi 2008]
- A-547 cell; Homo sapiens [Lorenzi 2008]
- AD-10 cell; Homo sapiens [Lorenzi 2008]
- CAOV-3 cell; Homo sapiens [Lorenzi 2008]
- HEK-293 cell; Homo sapiens [Su 2008]
- Hep-G2 cell; Homo sapiens [Gjymishka 2008]
- IGROV-1 cell (an NCI cell line); Homo sapiens [Lorenzi 2008]
- JURKAT cell (leukemia-derived cancer cell line); Homo sapiens [Abbatiello 2008]
- K-562 cell (leukemia-derived cancer cell line); Homo sapiens [Abbatiello 2008]
- leukemia cell (mass spectrometric quantification of asparagine synthetase in circulating leukemia cells from acute lymphoblastic leukemia patients, method development and optimization, overview); Homo sapiens [Abbatiello 2008]
- MOLT-4 cell (leukemia-derived cancer cell line); Homo sapiens [Abbatiello 2008]
- NALM-6 cell (leukemia-derived cancer cell line); Homo sapiens [Abbatiello 2008]
- ovarian cancer cell (enzyme expression analysis in 19 human ovarian cell lines, overview); Homo sapiens [Lorenzi 2008]
- ovary cancer cell line (ovarian subset of the NCI-60 cell line panel); Homo sapiens [Lorenzi 2008]
- OVCAR-3 cell; Homo sapiens [Lorenzi 2008]
- OVCAR-4 cell (an NCI cell line); Homo sapiens [Lorenzi 2008]
- OVCAR-420 cell; Homo sapiens [Lorenzi 2008]
- OVCAR-429 cell; Homo sapiens [Lorenzi 2008]
- OVCAR-8 cell (an NCI cell line); Homo sapiens [Lorenzi 2008]
- OVCAR-8/ADR cell (an NCI cell line); Homo sapiens [Lorenzi 2008]
- RCH-ACV cell (leukemia-derived cancer cell line); Homo sapiens [Abbatiello 2008]
- REH cell (leukemia-derived cnmcer cell line); Homo sapiens [Abbatiello 2008]
- SKOV-3 cell (an NCI cell line); Homo sapiens [Lorenzi 2008]
- UCI-101 cell; Homo sapiens [Lorenzi 2008]

pH optimum:
- 6 (Mn2+-stimulated reaction); Solanum tuberosum [Nair 1969]
- 7.2; Saccharomyces cerevisiae [AlDawody 1961]
- 7.2 (Mg2+-stimulated reaction); Solanum tuberosum [Nair 1969]

pH range:
- 5.2-8 (5.2: about 70% of maximal Mn2+-stimulated activity, 8.0: about 35% of maximal Mn2+-stimulated activity); Solanum tuberosum [Nair 1969]
- 6-8.4 (6.0: about 70% of maximal Mg2+-stimulated activity, 8.4: about 60% of maximal Mg2+-stimulated activity); Solanum tuberosum [Nair 1969]

Storage:
- -20°C, stable for 1 week; Solanum tuberosum [Nair 1969]

Cloning:
- expression analysis in HEK-293 cells in response to ATF4 or CHOP; Homo sapiens [Su 2008]
- quantitative enzyme expression analysis in Hep-G2 cells in absence or presence of UPR blockers and activators, transcription factor recruitment to the ASNS promoter during the UPR, transcriptional activation of UPR target genes is mediated by three signaling cascades PERK/eIF2alpha/ATF4, ATF6, and IRE1/XBP1, UPR activation does not trigger increased recruitment of Mediator subunits to the ASNS promoter, the IRE1/XBP1 and ATF6 branches of the UPR do not participate in the induction of ASNS transcription, overview; Homo sapiens [Gjymishka 2008]

Application:
- medicine (the first intron of the gene ASNS contains two 14-bp tandem repeat sequences, i.e. 2R. Approximately 75% of acute lymphoblastic leukemia samples have the 2R sequence in both alleles, 20% and 3% acute lymphoblastic leukemia samples have three and four 14-bp tandem repeats in one allele, respectively. The other allele has 2R. The tandem repeat sequence is not specific to the leukemia cells but represents a novel germline polymorphism. The 14-bp sequence functions as a transcriptional enhancer element as shown by reporter analysis and forms a protein-DNA complex in vitro); Homo sapiens [Akagi 2009]

Names used:
- ASNS; Homo sapiens [Gjymishka 2008, Su 2008, Abbatiello 2008, Lorenzi 2008]
- Asparagine synthetase; Homo sapiens [Gjymishka 2008, Su 2008, Abbatiello 2008, Lorenzi 2008]

References:
[Nair 1969] Nair, P.M. Asparagine synthetase from gamma-irradiated potatoes (1969), Arch. Biochem. Biophys., 133, 208-215.
[AlDawody 1961] AlDawody, A.; Varner, J.E. Biosynthesis of asparagine (1961), Fed. Proc., 20, 10C.
[Gjymishka 2008] Gjymishka, A.; Su, N.; Kilberg, M.S. Transcriptional induction of the human asparagine synthetase gene during the unfolded protein response does not require the ATF6 and IRE1/XBP1 arms of the pathway (2008), Biochem. J., 417, 695-703.
[Su 2008] Su, N.; Kilberg, M.S. C/EBP homology protein (CHOP) interacts with activating transcription factor 4 (ATF4) and negatively regulates the stress-dependent induction of the asparagine synthetase gene (2008), J. Biol. Chem., 283, 35106-35117.
[Abbatiello 2008] Abbatiello, S.E.; Pan, Y.X.; Zhou, M.; Wayne, A.S.; Veenstra, T.D.; Hunger, S.P.; Kilberg, M.S.; Eyler, J.R.; Richards, N.G.; Conrads, T.P. Mass spectrometric quantification of asparagine synthetase in circulating leukemia cells from acute lymphoblastic leukemia patients (2008), J. Proteomics, 71, 61-70.
[Lorenzi 2008] Lorenzi, P.L.; Llamas, J.; Gunsior, M.; Ozbun, L.; Reinhold, W.C.; Varma, S.; Ji, H.; Kim, H.; Hutchinson, A.A.; Kohn, E.C.; Goldsmith, P.K.; Birrer, M.J.; Weinstein, J.N. Asparagine synthetase is a predictive biomarker of L-asparaginase activity in ovarian cancer cell lines (2008), Mol. Cancer Ther., 7, 3123-3128.
[Akagi 2009] Akagi, T.; Yin, D.; Kawamata, N.; Bartram, C.R.; Hofmann, W.K.; Song, J.H.; Miller, C.W.; den Boer, M.L.; Koeffler, H.P. Functional analysis of a novel DNA polymorphism of a tandem repeated sequence in the asparagine synthetase gene in acute lymphoblastic leukemia cells (2009), Leuk. Res., 33, 991-996.